# (+)-car-3-ene synthase
KEGG ortholog K21938
EC: 4.2.3.107

[Reactions catalysed]
* Geranyl diphosphate <=> (+)-3-Carene + Diphosphate (R09963)

[Pathways]
* Monoterpenoid biosynthesis (map00902)
* Metabolic pathways (map01100)
* Biosynthesis of secondary metabolites (map01110)

[Functional classification]
* Enzymes > 4. Lyases > 4.2  Carbon-oxygen lyases > 4.2.3  Acting on phosphates > 4.2.3.107  (+)-car-3-ene synthase

[References]
* Hamberger B et al. Targeted isolation, sequence assembly and characterization of two white spruce (Picea glauca) BAC clones for terpenoid synthase and cytochrome P450 genes involved in conifer defence reveal insights into a conifer genome. BMC Plant Biol 9:106 (2009) doi:10.1186/1471-2229-9-106
